Transport, extracellular in Homo sapiens (part 21 of 22)
Subsystem of Recon3D, a genome-scale metabolic model of Homo sapiens, version 3.01. It holds 2851 reactions and 317 genes.

2665. 3-Hydroxyphenylpropionic Acid Secretion
   3-Hydroxyphenylpropionic Acid (3-Hppa) [cytosol] => 3-Hydroxyphenylpropionic Acid (3-Hppa) [extracellular space]
   Evidence: PMID 12904817, 12663291
   Note: AH: 3-hydroxyphenylpropionic acid (3-HPPA) produced by gut bacteria is absorbed in the gut and excreted in urine.

2666. Transport of L-Normetanephrine
   L-Normetanephrine [extracellular space] <=> L-Normetanephrine [cytosol]
   Evidence: PMID 24870542
   Note: curation of Harvey. Addition of new rxns to Recon for enabling accurate whole-body physiology. Genes/proteins for the metabolic reactions occurance in the respective organ come from Human proteome data by Kim et al. Corresponding metabolites needed to be mentioned with transport reactions.

2667. L-Normetanephrine Seceretion via Secretory Vesicle (ATP Driven)
   2 H2O [cytosol] + 2 ATP [cytosol] + 3 L-Normetanephrine [cytosol] => 2 H+ [cytosol] + 2 ADP [cytosol] + 2 Orthophosphate [cytosol] + 3 L-Normetanephrine [extracellular space]
   Evidence: PMID 21749716
   Note: taken from RBC model

2668. N-Acetylneuraminate Proton Symport
   H+ [extracellular space] + N-Acetylneuraminate [extracellular space] => H+ [cytosol] + N-Acetylneuraminate [cytosol]
   Evidence: PMID 21749716
   Note: taken from RBC model

2669. N-Acetylneuraminate Export
   N-Acetylneuraminate [cytosol] => N-Acetylneuraminate [extracellular space]
   Evidence: PMID 25901891
   Note: Systematic prediction of health-relevant human-microbial co-metabolism through a computational framework

2670. Ethanolamine Transport via Diffusion, Extracellular
   Ethanolamine [extracellular space] <=> Ethanolamine [cytosol]
   Evidence: PMID 21749716
   Note: taken from RBC model

2671. Ethanolamine Export
   Ethanolamine [cytosol] => Ethanolamine [extracellular space]
   Evidence: PMID 25901891, 11454933
   Note: Systematic prediction of health-relevant human-microbial co-metabolism through a computational framework. Suggests faciliated diffusion.

2672. 3-Amino-Isobutyrate Transport, Sodium Symport
   2 Sodium [extracellular space] + (S)-3-Aminoisobutyric Acid [extracellular space] <=> 2 Sodium [cytosol] + (S)-3-Aminoisobutyric Acid [cytosol]
   Evidence: PMID 21501141, 15058382, 18195088
   Note: transport mechanism similar to 4-Aminobutyrate (GABA) is assumed.

2673. 3-Amino-Isobutyrate Transport, Proton Symport
   H+ [extracellular space] + (S)-3-Aminoisobutyric Acid [extracellular space] <=> H+ [cytosol] + (S)-3-Aminoisobutyric Acid [cytosol]
   Evidence: PMID 21501141, 15058382, 18195088
   Note: transport mechanism similar to 4-Aminobutyrate (GABA) is assumed.

2674. HMR_8090
   (S)-3-Aminoisobutyric Acid [cytosol] => (S)-3-Aminoisobutyric Acid [extracellular space]

2675. 1-Alkyl 2-Acylglycerol 3-Phosphocholine Transport, EC 3.6.3.44, 3.6.3.1
   H2O [cytosol] + ATP [cytosol] + 1-Alkyl 2-Lysoglycerol 3-Phosphocholine [cytosol] => H+ [cytosol] + ADP [cytosol] + Orthophosphate [cytosol] + 1-Alkyl 2-Lysoglycerol 3-Phosphocholine [extracellular space]
   Genes: ABCB4 or ABCA1 or ATP8B1 or ATP8B2 or ATP10A
   Evidence: PMID 9070263, 11355874, 25947375

2676. 1-Alkyl 2-Acylglycerol 3-Phosphocholine Transport, Vescicular
   1-Alkyl 2-Lysoglycerol 3-Phosphocholine [extracellular space] => 1-Alkyl 2-Lysoglycerol 3-Phosphocholine [cytosol]
   Evidence: PMID 10856719
   Note: vescicular transport of phospholipids into the cell

2677. Transport of Digalactosylceramidesulfate
   Digalactosylceramidesulfate [cytosol] => Digalactosylceramidesulfate [extracellular space]
   Note: When situated in a membrane, sphingolipids first of all can diffuse as monomers in four directions. If we do not take into account the motions of the entire molecule that do not result in transport, like the rotation around their longitudinal axis and the wobble (279), sphingolipids can diffuse laterally in the two-dimensional plane of the membrane

2678. Extracellular Transport of Digalactosylceramidesulfate, Vescicular Transport
   Digalactosylceramidesulfate [extracellular space] => Digalactosylceramidesulfate [cytosol]
   Evidence: PMID 11581500, 10856719
   Note: vescicular transport of sphingolipids for incorporation into the cell membrane

2679. Extracellular Transport of Digalactosylceramidesulfate, Active Transport, EC 3.6.3.44
   H2O [cytosol] + ATP [cytosol] + Digalactosylceramidesulfate [cytosol] => H+ [cytosol] + ADP [cytosol] + Orthophosphate [cytosol] + Digalactosylceramidesulfate [extracellular space]
   Genes: ABCB1 or ABCC1
   Note: When situated in a membrane, sphingolipids first of all can diffuse as monomers in four directions. If we do not take into account the motions of the entire molecule that do not result in transport, like the rotation around their longitudinal axis and the wobble (279), sphingolipids can diffuse laterally in the two-dimensional plane of the membrane

2680. Transport of 1-Alkyl 2-Acteylglycerol 3-Phosphocholine, EC 3.6.3.44, 3.6.3.1
   H2O [cytosol] + ATP [cytosol] + 1-Alkyl 2-Acteylglycerol 3-Phosphocholine [cytosol] => H+ [cytosol] + ADP [cytosol] + Orthophosphate [cytosol] + 1-Alkyl 2-Acteylglycerol 3-Phosphocholine [extracellular space]
   Genes: ABCB4 or ABCA1 or ATP8B1 or ATP8B2 or ATP10A
   Evidence: PMID 9070263, 11355874, 25947375

2681. 1-Alkyl 2-Acteylglycerol 3-Phosphocholine Transport, Vescicular
   1-Alkyl 2-Acteylglycerol 3-Phosphocholine [extracellular space] => 1-Alkyl 2-Acteylglycerol 3-Phosphocholine [cytosol]
   Evidence: PMID 10856719
   Note: vescicular transport of phospholipids into the cell

2682. Transport of 1-Phosphatidyl-1D-Myo-Inositol
   1-Phosphatidyl-1D-Myo-Inositol [cytosol] => 1-Phosphatidyl-1D-Myo-Inositol [extracellular space]
   Evidence: PMID 8145081
   Note: The data also clearly demonstrate that the efficiency of Fe and Zn transfer across the epithelial barrier can be decreased by lesser phosphorylated derivatives of IPo- This effect is largely dependent on the degree of phosphorylation of inositol. Finally, the results raise the possibility that intestinal cells may take up inositol phosphate-metal complexes that require cellular metabolism before the micronutrients can be transferred across the basolateral surface to complete the process of absorption.

2683. Transport of 1-Phosphatidyl-1D-Myo-Inositol, Vescicular, EC 3.6.3.44, 3.6.3.1
   1-Phosphatidyl-1D-Myo-Inositol [extracellular space] => 1-Phosphatidyl-1D-Myo-Inositol [cytosol]
   Evidence: PMID 10856719
   Note: vescicular transport of phospholipids into the cell

2684. Transport of 1-Palmitoylglycerophosphoinositol
   1-Palmitoylglycerophosphoinositol [cytosol] => 1-Palmitoylglycerophosphoinositol [extracellular space]
   Evidence: PMID 8145081
   Note: The data also clearly demonstrate that the efficiency of Fe and Zn transfer across the epithelial barrier can be decreased by lesser phosphorylated derivatives of IPo- This effect is largely dependent on the degree of phosphorylation of inositol. Finally, the results raise the possibility that intestinal cells may take up inositol phosphate-metal complexes that require cellular metabolism before the micronutrients can be transferred across the basolateral surface to complete the process of absorption.

2685. Transport of 1-Palmitoylglycerophosphoinositol, Vescicular
   1-Palmitoylglycerophosphoinositol [extracellular space] => 1-Palmitoylglycerophosphoinositol [cytosol]
   Evidence: PMID 10856719
   Note: vescicular transport of phospholipids into the cell

2686. Transport of 1-Arachidonoylglycerophosphoinositol
   1-Arachidonoylglycerophosphoinositol [cytosol] => 1-Arachidonoylglycerophosphoinositol [extracellular space]
   Evidence: PMID 8145081
   Note: The data also clearly demonstrate that the efficiency of Fe and Zn transfer across the epithelial barrier can be decreased by lesser phosphorylated derivatives of IPo- This effect is largely dependent on the degree of phosphorylation of inositol. Finally, the results raise the possibility that intestinal cells may take up inositol phosphate-metal complexes that require cellular metabolism before the micronutrients can be transferred across the basolateral surface to complete the process of absorption.

2687. Transport of 1-Arachidonoylglycerophosphoinositol, Vescicular
   1-Arachidonoylglycerophosphoinositol [extracellular space] => 1-Arachidonoylglycerophosphoinositol [cytosol]
   Evidence: PMID 10856719
   Note: vescicular transport of phospholipids into the cell

2688. Transport of 1-Stearoylglycerophosphoinositol
   1-Stearoylglycerophosphoinositol [cytosol] => 1-Stearoylglycerophosphoinositol [extracellular space]
   Evidence: PMID 8145081
   Note: The data also clearly demonstrate that the efficiency of Fe and Zn transfer across the epithelial barrier can be decreased by lesser phosphorylated derivatives of IPo- This effect is largely dependent on the degree of phosphorylation of inositol. Finally, the results raise the possibility that intestinal cells may take up inositol phosphate-metal complexes that require cellular metabolism before the micronutrients can be transferred across the basolateral surface to complete the process of absorption.

2689. Transport of 1-Stearoylglycerophosphoinositol, Vescicular
   1-Stearoylglycerophosphoinositol [extracellular space] => 1-Stearoylglycerophosphoinositol [cytosol]
   Evidence: PMID 10856719
   Note: vescicular transport of phospholipids into the cell

2690. Transport of 1-Docosahexenoylglycerophosphocholine (Delta 4, 7, 10, 13, 16, 19), Sn1-Lpc (22:6), EC 3.6.3.44, 3.6.3.1
   H2O [cytosol] + ATP [cytosol] + 1-Docosahexenoylglycerophosphocholine (Delta 4, 7, 10, 13, 16, 19), Sn1-Lpc (22:6) [cytosol] => H+ [cytosol] + ADP [cytosol] + Orthophosphate [cytosol] + 1-Docosahexenoylglycerophosphocholine (Delta 4, 7, 10, 13, 16, 19), Sn1-Lpc (22:6) [extracellular space]
   Genes: ABCB4 or ABCA1 or ATP8B1 or ATP8B2 or ATP10A
   Evidence: PMID 9070263, 11355874, 25947375

2691. Transport of 1-Docosahexenoylglycerophosphocholine (Delta 4, 7, 10, 13, 16, 19), Sn1-Lpc (22:6), Vescicular, EC 3.6.3.44, 3.6.3.1
   1-Docosahexenoylglycerophosphocholine (Delta 4, 7, 10, 13, 16, 19), Sn1-Lpc (22:6) [extracellular space] => 1-Docosahexenoylglycerophosphocholine (Delta 4, 7, 10, 13, 16, 19), Sn1-Lpc (22:6) [cytosol]
   Evidence: PMID 10856719
   Note: vescicular transport of phospholipids into the cell

2692. Transport of 2-Linoleoylglycerophosphocholine, EC 3.6.3.44, 3.6.3.1
   H2O [cytosol] + ATP [cytosol] + 2-Linoleoylglycerophosphocholine [cytosol] => H+ [cytosol] + ADP [cytosol] + Orthophosphate [cytosol] + 2-Linoleoylglycerophosphocholine [extracellular space]
   Genes: ABCB4 or ABCA1 or ATP8B1 or ATP8B2 or ATP10A
   Evidence: PMID 9070263, 11355874, 25947375

2693. Transport of 2-Linoleoylglycerophosphocholine, Vescicular
   2-Linoleoylglycerophosphocholine [extracellular space] => 2-Linoleoylglycerophosphocholine [cytosol]
   Evidence: PMID 10856719
   Note: vescicular transport of phospholipids into the cell

2694. Transport of 2-Oleoylglycerophosphocholine, EC 3.6.3.44, 3.6.3.1
   H2O [cytosol] + ATP [cytosol] + 2-Oleoylglycerophosphocholine [cytosol] => H+ [cytosol] + ADP [cytosol] + Orthophosphate [cytosol] + 2-Oleoylglycerophosphocholine [extracellular space]
   Genes: ABCB4 or ABCA1 or ATP8B1 or ATP8B2 or ATP10A
   Evidence: PMID 9070263, 11355874, 25947375

2695. Transport of 2-Oleoylglycerophosphocholine, Vescicular
   2-Oleoylglycerophosphocholine [extracellular space] => 2-Oleoylglycerophosphocholine [cytosol]
   Evidence: PMID 10856719
   Note: vescicular transport of phospholipids into the cell

2696. Transport of 2-Stearoylglycerophosphocholine, EC 3.6.3.44, 3.6.3.1
   H2O [cytosol] + ATP [cytosol] + 2-Stearoylglycerophosphocholine [cytosol] => H+ [cytosol] + ADP [cytosol] + Orthophosphate [cytosol] + 2-Stearoylglycerophosphocholine [extracellular space]
   Genes: ABCB4 or ABCA1 or ATP8B1 or ATP8B2 or ATP10A
   Evidence: PMID 9070263, 11355874, 25947375

2697. Transport of 2-Stearoylglycerophosphocholine, Vescicular
   2-Stearoylglycerophosphocholine [extracellular space] => 2-Stearoylglycerophosphocholine [cytosol]
   Evidence: PMID 10856719
   Note: vescicular transport of phospholipids into the cell

2698. Transport of 1-Arachidonoyl-Glycero-3-Phosphocholine, EC 3.6.3.44, 3.6.3.1
   H2O [cytosol] + ATP [cytosol] + 1-Arachidonoyl-Glycero-3-Phosphocholine [cytosol] => H+ [cytosol] + ADP [cytosol] + Orthophosphate [cytosol] + 1-Arachidonoyl-Glycero-3-Phosphocholine [extracellular space]
   Genes: ABCB4 or ABCA1 or ATP8B1 or ATP8B2 or ATP10A
   Evidence: PMID 9070263, 11355874, 25947375

2699. Transport of 1-Arachidonoyl-Glycero-3-Phosphocholine, Vescicular
   1-Arachidonoyl-Glycero-3-Phosphocholine [extracellular space] => 1-Arachidonoyl-Glycero-3-Phosphocholine [cytosol]
   Evidence: PMID 10856719
   Note: vescicular transport of phospholipids into the cell

2700. Transport of 1-Docosahexaenoylglycerophosphocholine, EC 3.6.3.44, 3.6.3.1
   H2O [cytosol] + ATP [cytosol] + 1-Docosahexaenoylglycerophosphocholine [cytosol] => H+ [cytosol] + ADP [cytosol] + Orthophosphate [cytosol] + 1-Docosahexaenoylglycerophosphocholine [extracellular space]
   Genes: ABCB4 or ABCA1 or ATP8B1 or ATP8B2 or ATP10A
   Evidence: PMID 9070263, 11355874, 25947375

2701. Transport of 1-Docosahexaenoylglycerophosphocholine, Vescicular
   1-Docosahexaenoylglycerophosphocholine [extracellular space] => 1-Docosahexaenoylglycerophosphocholine [cytosol]
   Evidence: PMID 10856719
   Note: vescicular transport of phospholipids into the cell

2702. Transport of 1-Eicosadienoylglycerophosphocholine (Delta 11, 14), EC 3.6.3.44, 3.6.3.1
   H2O [cytosol] + ATP [cytosol] + 1-Eicosadienoylglycerophosphocholine (Delta 11,14) [cytosol] => H+ [cytosol] + ADP [cytosol] + Orthophosphate [cytosol] + 1-Eicosadienoylglycerophosphocholine (Delta 11,14) [extracellular space]
   Genes: ABCB4 or ABCA1 or ATP8B1 or ATP8B2 or ATP10A
   Evidence: PMID 9070263, 11355874, 25947375

2703. Transport of 1-Eicosadienoylglycerophosphocholine (Delta 11, 14), Vescicular
   1-Eicosadienoylglycerophosphocholine (Delta 11,14) [extracellular space] => 1-Eicosadienoylglycerophosphocholine (Delta 11,14) [cytosol]
   Evidence: PMID 10856719
   Note: vescicular transport of phospholipids into the cell

2704. Transport of 1-Eicosatrienoylglycerophosphocholine (Delta 11, 14, 17), EC 3.6.3.44, 3.6.3.1
   H2O [cytosol] + ATP [cytosol] + 1-Eicosatrienoylglycerophosphocholine (Delta 11, 14, 17) [cytosol] => H+ [cytosol] + ADP [cytosol] + Orthophosphate [cytosol] + 1-Eicosatrienoylglycerophosphocholine (Delta 11, 14, 17) [extracellular space]
   Genes: ABCB4 or ABCA1 or ATP8B1 or ATP8B2 or ATP10A
   Evidence: PMID 9070263, 11355874, 25947375

2705. Transport of 1-Eicosatrienoylglycerophosphocholine (Delta 11, 14, 17), Vescicular
   1-Eicosatrienoylglycerophosphocholine (Delta 11, 14, 17) [extracellular space] => 1-Eicosatrienoylglycerophosphocholine (Delta 11, 14, 17) [cytosol]
   Evidence: PMID 10856719
   Note: vescicular transport of phospholipids into the cell

2706. Transport of 1-Heptadecanoylglycerophosphocholine, EC 3.6.3.44, 3.6.3.1
   H2O [cytosol] + ATP [cytosol] + 1-Heptadecanoylglycerophosphocholine [cytosol] => H+ [cytosol] + ADP [cytosol] + Orthophosphate [cytosol] + 1-Heptadecanoylglycerophosphocholine [extracellular space]
   Genes: ABCB4 or ABCA1 or ATP8B1 or ATP8B2 or ATP10A
   Evidence: PMID 9070263, 11355874, 25947375

2707. Transport of 1-Heptadecanoylglycerophosphocholine, Vescicular
   1-Heptadecanoylglycerophosphocholine [extracellular space] => 1-Heptadecanoylglycerophosphocholine [cytosol]
   Evidence: PMID 10856719
   Note: vescicular transport of phospholipids into the cell

2708. Transport of 1-Linoleoylglycerophosphocholine (Delta 9, 12), EC 3.6.3.44, 3.6.3.1
   H2O [cytosol] + ATP [cytosol] + 1-Linoleoylglycerophosphocholine (Delta 9,12) [cytosol] => H+ [cytosol] + ADP [cytosol] + Orthophosphate [cytosol] + 1-Linoleoylglycerophosphocholine (Delta 9,12) [extracellular space]
   Genes: ABCB4 or ABCA1 or ATP8B1 or ATP8B2 or ATP10A
   Evidence: PMID 9070263, 11355874, 25947375

2709. Transport of 1-Linoleoylglycerophosphocholine (Delta 9, 12), Vescicular, EC 3.6.3.44, 3.6.3.1
   1-Linoleoylglycerophosphocholine (Delta 9,12) [extracellular space] => 1-Linoleoylglycerophosphocholine (Delta 9,12) [cytosol]
   Evidence: PMID 10856719
   Note: vescicular transport of phospholipids into the cell

2710. Transport of 1-Myristoylglycerophosphocholine, EC 3.6.3.44, 3.6.3.1
   H2O [cytosol] + ATP [cytosol] + 1-Myristoylglycerophosphocholine [cytosol] => H+ [cytosol] + ADP [cytosol] + Orthophosphate [cytosol] + 1-Myristoylglycerophosphocholine [extracellular space]
   Genes: ABCB4 or ABCA1 or ATP8B1 or ATP8B2 or ATP10A
   Evidence: PMID 9070263, 11355874, 25947375

2711. Transport of 1-Myristoylglycerophosphocholine, Vescicular
   1-Myristoylglycerophosphocholine [extracellular space] => 1-Myristoylglycerophosphocholine [cytosol]
   Evidence: PMID 10856719
   Note: vescicular transport of phospholipids into the cell

2712. Transport of 1-Pentadecanoylglycerophosphocholine, Sn1-Lpc (15:0), EC 3.6.3.44, 3.6.3.1
   H2O [cytosol] + ATP [cytosol] + 1-Pentadecanoylglycerophosphocholine, Sn1-Lpc (15:0) [cytosol] => H+ [cytosol] + ADP [cytosol] + Orthophosphate [cytosol] + 1-Pentadecanoylglycerophosphocholine, Sn1-Lpc (15:0) [extracellular space]
   Genes: ABCB4 or ABCA1 or ATP8B1 or ATP8B2 or ATP10A
   Evidence: PMID 9070263, 11355874, 25947375

2713. Transport of 1-Pentadecanoylglycerophosphocholine, Sn1-Lpc (15:0), Vescicular
   1-Pentadecanoylglycerophosphocholine, Sn1-Lpc (15:0) [extracellular space] => 1-Pentadecanoylglycerophosphocholine, Sn1-Lpc (15:0) [cytosol]
   Evidence: PMID 10856719
   Note: vescicular transport of phospholipids into the cell

2714. Transport of 1-Octadeca-Trienoylglycerophosphocholine, Sn1-Lpc (18:3, Delta 9, 12, 15), EC 3.6.3.44, 3.6.3.1
   H2O [cytosol] + ATP [cytosol] + 1-Octadeca-Trienoylglycerophosphocholine, Sn1-Lpc (18:3, Delta 9, 12, 15) [cytosol] => H+ [cytosol] + ADP [cytosol] + Orthophosphate [cytosol] + 1-Octadeca-Trienoylglycerophosphocholine, Sn1-Lpc (18:3, Delta 9, 12, 15) [extracellular space]
   Genes: ABCB4 or ABCA1 or ATP8B1 or ATP8B2 or ATP10A
   Evidence: PMID 9070263, 11355874, 25947375

2715. Transport of 1-Octadeca-Trienoylglycerophosphocholine, Sn1-Lpc (18:3, Delta 9, 12, 15), Vescicular
   1-Octadeca-Trienoylglycerophosphocholine, Sn1-Lpc (18:3, Delta 9, 12, 15) [extracellular space] => 1-Octadeca-Trienoylglycerophosphocholine, Sn1-Lpc (18:3, Delta 9, 12, 15) [cytosol]
   Evidence: PMID 10856719
   Note: vescicular transport of phospholipids into the cell

2716. Transport of 1-Octadeca-Trienoylglycerophosphocholine, Sn1-Lpc (18:3, Delta 6, 9, 12), EC 3.6.3.44, 3.6.3.1
   H2O [cytosol] + ATP [cytosol] + 1-Octadeca-Trienoylglycerophosphocholine, Sn1-Lpc (18:3, Delta 6, 9, 12) [cytosol] => H+ [cytosol] + ADP [cytosol] + Orthophosphate [cytosol] + 1-Octadeca-Trienoylglycerophosphocholine, Sn1-Lpc (18:3, Delta 6, 9, 12) [extracellular space]
   Genes: ABCB4 or ABCA1 or ATP8B1 or ATP8B2 or ATP10A
   Evidence: PMID 9070263, 11355874, 25947375

2717. Transport of 1-Octadeca-Trienoylglycerophosphocholine, Sn1-Lpc (18:3, Delta 6, 9, 12), Vescicular
   1-Octadeca-Trienoylglycerophosphocholine, Sn1-Lpc (18:3, Delta 6, 9, 12) [extracellular space] => 1-Octadeca-Trienoylglycerophosphocholine, Sn1-Lpc (18:3, Delta 6, 9, 12) [cytosol]
   Evidence: PMID 10856719
   Note: vescicular transport of phospholipids into the cell

2718. Transport of 1-NoNADecanoylglycerophosphocholine, Sn1-Lpc (19:0), EC 3.6.3.44, 3.6.3.1
   H2O [cytosol] + ATP [cytosol] + 1-Nonadecanoylglycerophosphocholine, Sn1-Lpc (19:0) [cytosol] => H+ [cytosol] + ADP [cytosol] + Orthophosphate [cytosol] + 1-Nonadecanoylglycerophosphocholine, Sn1-Lpc (19:0) [extracellular space]
   Genes: ABCB4 or ABCA1 or ATP8B1 or ATP8B2 or ATP10A
   Evidence: PMID 9070263, 11355874, 25947375

2719. Transport of 1-NoNADecanoylglycerophosphocholine, Sn1-Lpc (19:0), Vescicular, EC 3.6.3.44, 3.6.3.1
   1-Nonadecanoylglycerophosphocholine, Sn1-Lpc (19:0) [extracellular space] => 1-Nonadecanoylglycerophosphocholine, Sn1-Lpc (19:0) [cytosol]
   Evidence: PMID 10856719
   Note: vescicular transport of phospholipids into the cell

2720. Transport of 1-Eicosenoylglycerophosphocholine (Delta 11) , Sn1-Lpc (20:1), EC 3.6.3.44, 3.6.3.1
   H2O [cytosol] + ATP [cytosol] + 1-Eicosenoylglycerophosphocholine (Delta 11) ,Sn1-Lpc (20:1) [cytosol] => H+ [cytosol] + ADP [cytosol] + Orthophosphate [cytosol] + 1-Eicosenoylglycerophosphocholine (Delta 11) ,Sn1-Lpc (20:1) [extracellular space]
   Genes: ABCB4 or ABCA1 or ATP8B1 or ATP8B2 or ATP10A
   Evidence: PMID 9070263, 11355874, 25947375

2721. Transport of 1-Eicosenoylglycerophosphocholine (Delta 11) , Sn1-Lpc (20:1), Vescicular, EC 3.6.3.44, 3.6.3.1
   1-Eicosenoylglycerophosphocholine (Delta 11) ,Sn1-Lpc (20:1) [extracellular space] => 1-Eicosenoylglycerophosphocholine (Delta 11) ,Sn1-Lpc (20:1) [cytosol]
   Evidence: PMID 10856719
   Note: vescicular transport of phospholipids into the cell

2722. Transport of 1-Dihomo-Linolenoylglycerophosphocholine (20:3, Delta 8, 11, 14), Lysopc A C20:3, EC 3.6.3.44, 3.6.3.1
   H2O [cytosol] + ATP [cytosol] + 1-Dihomo-Linolenoylglycerophosphocholine (20:3, Delta 8, 11, 14), Lysopc A C20:3 [cytosol] => H+ [cytosol] + ADP [cytosol] + Orthophosphate [cytosol] + 1-Dihomo-Linolenoylglycerophosphocholine (20:3, Delta 8, 11, 14), Lysopc A C20:3 [extracellular space]
   Genes: ABCB4 or ABCA1 or ATP8B1 or ATP8B2 or ATP10A
   Evidence: PMID 9070263, 11355874, 25947375

2723. Transport of 1-Dihomo-Linolenoylglycerophosphocholine (20:3, Delta 8, 11, 14), Lysopc A C20:3, Vescicular, EC 3.6.3.44, 3.6.3.1
   1-Dihomo-Linolenoylglycerophosphocholine (20:3, Delta 8, 11, 14), Lysopc A C20:3 [extracellular space] => 1-Dihomo-Linolenoylglycerophosphocholine (20:3, Delta 8, 11, 14), Lysopc A C20:3 [cytosol]
   Evidence: PMID 10856719
   Note: vescicular transport of phospholipids into the cell

2724. Transport of 1-Eicosatetraenoylglycerophosphocholine (Delta 8, 11, 14, 17), Sn1-Lpc (20:4), EC 3.6.3.44, 3.6.3.1
   H2O [cytosol] + ATP [cytosol] + 1-Eicosatetraenoylglycerophosphocholine (Delta 8, 11, 14, 17), Sn1-Lpc (20:4) [cytosol] => H+ [cytosol] + ADP [cytosol] + Orthophosphate [cytosol] + 1-Eicosatetraenoylglycerophosphocholine (Delta 8, 11, 14, 17), Sn1-Lpc (20:4) [extracellular space]
   Genes: ABCB4 or ABCA1 or ATP8B1 or ATP8B2 or ATP10A
   Evidence: PMID 9070263, 11355874, 25947375

2725. Transport of 1-Eicosatetraenoylglycerophosphocholine (Delta 8, 11, 14, 17), Sn1-Lpc (20:4), Vescicular, EC 3.6.3.44, 3.6.3.1
   1-Eicosatetraenoylglycerophosphocholine (Delta 8, 11, 14, 17), Sn1-Lpc (20:4) [extracellular space] => 1-Eicosatetraenoylglycerophosphocholine (Delta 8, 11, 14, 17), Sn1-Lpc (20:4) [cytosol]
   Evidence: PMID 10856719
   Note: vescicular transport of phospholipids into the cell

2726. Transport of 1-Eicosapentenoylglycerophosphocholine (Delta 5, 8, 11, 14, 17), Sn1-Lpc (20:5), EC 3.6.3.44, 3.6.3.1
   H2O [cytosol] + ATP [cytosol] + 1-Eicosapentenoylglycerophosphocholine (Delta 5, 8, 11, 14, 17), Sn1-Lpc (20:5) [cytosol] => H+ [cytosol] + ADP [cytosol] + Orthophosphate [cytosol] + 1-Eicosapentenoylglycerophosphocholine (Delta 5, 8, 11, 14, 17), Sn1-Lpc (20:5) [extracellular space]
   Genes: ABCB4 or ABCA1 or ATP8B1 or ATP8B2 or ATP10A
   Evidence: PMID 9070263, 11355874, 25947375

2727. Transport of 1-Eicosapentenoylglycerophosphocholine (Delta 5, 8, 11, 14, 17), Sn1-Lpc (20:5), Vescicular, EC 3.6.3.44, 3.6.3.1
   1-Eicosapentenoylglycerophosphocholine (Delta 5, 8, 11, 14, 17), Sn1-Lpc (20:5) [extracellular space] => 1-Eicosapentenoylglycerophosphocholine (Delta 5, 8, 11, 14, 17), Sn1-Lpc (20:5) [cytosol]
   Evidence: PMID 10856719
   Note: vescicular transport of phospholipids into the cell

2728. Transport of 1-Docosatetraenoylglycerophosphocholine (Delta 7, 10, 13, 16), Sn1-Lpc (22:4), EC 3.6.3.44, 3.6.3.1
   H2O [cytosol] + ATP [cytosol] + 1-Docosatetraenoylglycerophosphocholine (Delta 7, 10, 13, 16), Sn1-Lpc (22:4) [cytosol] => H+ [cytosol] + ADP [cytosol] + Orthophosphate [cytosol] + 1-Docosatetraenoylglycerophosphocholine (Delta 7, 10, 13, 16), Sn1-Lpc (22:4) [extracellular space]
   Genes: ABCB4 or ABCA1 or ATP8B1 or ATP8B2 or ATP10A
   Evidence: PMID 9070263, 11355874, 25947375

2729. Transport of 1-Docosatetraenoylglycerophosphocholine (Delta 7, 10, 13, 16), Sn1-Lpc (22:4), Vescicular, EC 3.6.3.44, 3.6.3.1
   1-Docosatetraenoylglycerophosphocholine (Delta 7, 10, 13, 16), Sn1-Lpc (22:4) [extracellular space] => 1-Docosatetraenoylglycerophosphocholine (Delta 7, 10, 13, 16), Sn1-Lpc (22:4) [cytosol]
   Evidence: PMID 10856719
   Note: vescicular transport of phospholipids into the cell

2730. Transport of 1-Docosapentenoylglycerophosphocholine (Delta 7, 10, 13, 16, 19), Sn1-Lpc (22:5)-W3, EC 3.6.3.44, 3.6.3.1
   H2O [cytosol] + ATP [cytosol] + 1-Docosapentenoylglycerophosphocholine (Delta 7, 10, 13, 16, 19), Sn1-Lpc (22:5)-W3 [cytosol] => H+ [cytosol] + ADP [cytosol] + Orthophosphate [cytosol] + 1-Docosapentenoylglycerophosphocholine (Delta 7, 10, 13, 16, 19), Sn1-Lpc (22:5)-W3 [extracellular space]
   Genes: ABCB4 or ABCA1 or ATP8B1 or ATP8B2 or ATP10A
   Evidence: PMID 9070263, 11355874, 25947375

2731. Transport of 1-Docosapentenoylglycerophosphocholine (Delta 7, 10, 13, 16, 19), Sn1-Lpc (22:5)-W3, Vescicular, EC 3.6.3.44, 3.6.3.1
   1-Docosapentenoylglycerophosphocholine (Delta 7, 10, 13, 16, 19), Sn1-Lpc (22:5)-W3 [extracellular space] => 1-Docosapentenoylglycerophosphocholine (Delta 7, 10, 13, 16, 19), Sn1-Lpc (22:5)-W3 [cytosol]
   Evidence: PMID 10856719
   Note: vescicular transport of phospholipids into the cell

2732. Transport of 1-Docosapentenoylglycerophosphocholine (Delta 4, 7, 10, 13, 16), Sn1-Lpc (22:5)-W6, EC 3.6.3.44, 3.6.3.1
   H2O [cytosol] + ATP [cytosol] + 1-Docosapentenoylglycerophosphocholine (Delta 4, 7, 10, 13, 16), Sn1-Lpc (22:5)-W6 [cytosol] => H+ [cytosol] + ADP [cytosol] + Orthophosphate [cytosol] + 1-Docosapentenoylglycerophosphocholine (Delta 4, 7, 10, 13, 16), Sn1-Lpc (22:5)-W6 [extracellular space]
   Genes: ABCB4 or ABCA1 or ATP8B1 or ATP8B2 or ATP10A
   Evidence: PMID 9070263, 11355874, 25947375

2733. Transport of 1-Docosapentenoylglycerophosphocholine (Delta 4, 7, 10, 13, 16), Sn1-Lpc (22:5)-W6, Vescicular, EC 3.6.3.44, 3.6.3.1
   1-Docosapentenoylglycerophosphocholine (Delta 4, 7, 10, 13, 16), Sn1-Lpc (22:5)-W6 [extracellular space] => 1-Docosapentenoylglycerophosphocholine (Delta 4, 7, 10, 13, 16), Sn1-Lpc (22:5)-W6 [cytosol]
   Evidence: PMID 10856719
   Note: vescicular transport of phospholipids into the cell

2734. Transport of 1-Lignocericylglycerophosphocholine (24:0), Lysopc A C24, EC 3.6.3.44, 3.6.3.1
   H2O [cytosol] + ATP [cytosol] + 1-Lignocericylglycerophosphocholine (24:0), Lysopc A C24 [cytosol] => H+ [cytosol] + ADP [cytosol] + Orthophosphate [cytosol] + 1-Lignocericylglycerophosphocholine (24:0), Lysopc A C24 [extracellular space]
   Genes: ABCB4 or ABCA1 or ATP8B1 or ATP8B2 or ATP10A
   Evidence: PMID 9070263, 11355874, 25947375

2735. Transport of 1-Lignocericylglycerophosphocholine (24:0), Lysopc A C24, Vescicular, EC 3.6.3.44, 3.6.3.1
   1-Lignocericylglycerophosphocholine (24:0), Lysopc A C24 [extracellular space] => 1-Lignocericylglycerophosphocholine (24:0), Lysopc A C24 [cytosol]
   Evidence: PMID 10856719
   Note: vescicular transport of phospholipids into the cell

2736. Transport of 1-Oleoylglycerophosphocholine (Delta 9), EC 3.6.3.44, 3.6.3.1
   H2O [cytosol] + ATP [cytosol] + 1-Oleoylglycerophosphocholine (Delta 9) [cytosol] => H+ [cytosol] + ADP [cytosol] + Orthophosphate [cytosol] + 1-Oleoylglycerophosphocholine (Delta 9) [extracellular space]
   Genes: ABCB4 or ABCA1 or ATP8B1 or ATP8B2 or ATP10A
   Evidence: PMID 9070263, 11355874, 25947375

2737. Transport of 1-Oleoylglycerophosphocholine (Delta 9), Vescicular, EC 3.6.3.44, 3.6.3.1
   1-Oleoylglycerophosphocholine (Delta 9) [extracellular space] => 1-Oleoylglycerophosphocholine (Delta 9) [cytosol]
   Evidence: PMID 10856719
   Note: vescicular transport of phospholipids into the cell

2738. Transport of 1-Palmitoleoylglycerophosphocholine (Delta 9), EC 3.6.3.44, 3.6.3.1
   H2O [cytosol] + ATP [cytosol] + 1-Palmitoleoylglycerophosphocholine (Delta 9) [cytosol] => H+ [cytosol] + ADP [cytosol] + Orthophosphate [cytosol] + 1-Palmitoleoylglycerophosphocholine (Delta 9) [extracellular space]
   Genes: ABCB4 or ABCA1 or ATP8B1 or ATP8B2 or ATP10A
   Evidence: PMID 9070263, 11355874, 25947375

2739. Transport of 1-Palmitoleoylglycerophosphocholine (Delta 9), Vescicular, EC 3.6.3.44, 3.6.3.1
   1-Palmitoleoylglycerophosphocholine (Delta 9) [extracellular space] => 1-Palmitoleoylglycerophosphocholine (Delta 9) [cytosol]
   Evidence: PMID 10856719
   Note: vescicular transport of phospholipids into the cell

2740. Transport of 1-Stearoylglycerophosphocholine, EC 3.6.3.44, 3.6.3.1
   H2O [cytosol] + ATP [cytosol] + 1-Stearoylglycerophosphocholine [cytosol] => H+ [cytosol] + ADP [cytosol] + Orthophosphate [cytosol] + 1-Stearoylglycerophosphocholine [extracellular space]
   Genes: ABCB4 or ABCA1 or ATP8B1 or ATP8B2 or ATP10A
   Evidence: PMID 9070263, 11355874, 25947375

2741. Transport of 1-Stearoylglycerophosphocholine, Vescicular, EC 3.6.3.44, 3.6.3.1
   1-Stearoylglycerophosphocholine [extracellular space] => 1-Stearoylglycerophosphocholine [cytosol]
   Evidence: PMID 10856719
   Note: vescicular transport of phospholipids into the cell

2742. Transport of 1-Didecanoylglycerophosphoethanolamine (C12:0 Pe), EC 3.6.3.1
   H2O [cytosol] + ATP [cytosol] + 1-Didecanoylglycerophosphoethanolamine (C12:0 Pe) [cytosol] => H+ [cytosol] + ADP [cytosol] + Orthophosphate [cytosol] + 1-Didecanoylglycerophosphoethanolamine (C12:0 Pe) [extracellular space]
   Genes: ATP11A or ATP11C
   Evidence: PMID 25947375

2743. Transport of 1-Didecanoylglycerophosphoethanolamine (C12:0 Pe), Vescicular, EC 3.6.3.44, 3.6.3.1
   1-Didecanoylglycerophosphoethanolamine (C12:0 Pe) [extracellular space] => 1-Didecanoylglycerophosphoethanolamine (C12:0 Pe) [cytosol]
   Evidence: PMID 10856719
   Note: vescicular transport of phospholipids into the cell

2744. Transport of 1-Tridecanoylglycerophosphoethanolamine (C13:0 Pe), EC 3.6.3.1
   H2O [cytosol] + ATP [cytosol] + 1-Tridecanoylglycerophosphoethanolamine (C13:0 Pe) [cytosol] => H+ [cytosol] + ADP [cytosol] + Orthophosphate [cytosol] + 1-Tridecanoylglycerophosphoethanolamine (C13:0 Pe) [extracellular space]
   Genes: ATP11A or ATP11C
   Evidence: PMID 25947375

2745. Transport of 1-Tridecanoylglycerophosphoethanolamine (C13:0 Pe), Vescicular, EC 3.6.3.44, 3.6.3.1
   1-Tridecanoylglycerophosphoethanolamine (C13:0 Pe) [extracellular space] => 1-Tridecanoylglycerophosphoethanolamine (C13:0 Pe) [cytosol]
   Evidence: PMID 10856719
   Note: vescicular transport of phospholipids into the cell

2746. Transport of 1-Myristoylglycerophosphoethanolamine (C14:0 Pe), EC 3.6.3.1
   H2O [cytosol] + ATP [cytosol] + 1-Myristoylglycerophosphoethanolamine (C14:0 Pe) [cytosol] => H+ [cytosol] + ADP [cytosol] + Orthophosphate [cytosol] + 1-Myristoylglycerophosphoethanolamine (C14:0 Pe) [extracellular space]
   Genes: ATP11A or ATP11C
   Evidence: PMID 25947375

2747. Transport of 1-Myristoylglycerophosphoethanolamine (C14:0 Pe), Vescicular, EC 3.6.3.44, 3.6.3.1
   1-Myristoylglycerophosphoethanolamine (C14:0 Pe) [extracellular space] => 1-Myristoylglycerophosphoethanolamine (C14:0 Pe) [cytosol]
   Evidence: PMID 10856719
   Note: vescicular transport of phospholipids into the cell

2748. Transport of 1-Pentadecanoylglycerophosphoethanolamine (C15:0 Pe), EC 3.6.3.1
   H2O [cytosol] + ATP [cytosol] + 1-Pentadecanoylglycerophosphoethanolamine (C15:0 Pe) [cytosol] => H+ [cytosol] + ADP [cytosol] + Orthophosphate [cytosol] + 1-Pentadecanoylglycerophosphoethanolamine (C15:0 Pe) [extracellular space]
   Genes: ATP11A or ATP11C
   Evidence: PMID 25947375

2749. Transport of 1-Pentadecanoylglycerophosphoethanolamine (C15:0 Pe), Vescicular, EC 3.6.3.44, 3.6.3.1
   1-Pentadecanoylglycerophosphoethanolamine (C15:0 Pe) [extracellular space] => 1-Pentadecanoylglycerophosphoethanolamine (C15:0 Pe) [cytosol]
   Evidence: PMID 10856719
   Note: vescicular transport of phospholipids into the cell

2750. Transport of 1-Hexadecenoylglycerophosphoethanolamine (C16:1 Pe, Delta 9), EC 3.6.3.1
   H2O [cytosol] + ATP [cytosol] + 1-Hexadecenoylglycerophosphoethanolamine (C16:1 Pe, Delta 9) [cytosol] => H+ [cytosol] + ADP [cytosol] + Orthophosphate [cytosol] + 1-Hexadecenoylglycerophosphoethanolamine (C16:1 Pe, Delta 9) [extracellular space]
   Genes: ATP11A or ATP11C
   Evidence: PMID 25947375

2751. Transport of 1-Hexadecenoylglycerophosphoethanolamine (C16:1 Pe, Delta 9), Vescicular, EC 3.6.3.44, 3.6.3.1
   1-Hexadecenoylglycerophosphoethanolamine (C16:1 Pe, Delta 9) [extracellular space] => 1-Hexadecenoylglycerophosphoethanolamine (C16:1 Pe, Delta 9) [cytosol]
   Evidence: PMID 10856719
   Note: vescicular transport of phospholipids into the cell

2752. Transport of 1-Heptadecanoylglycerophosphoethanolamine (C17:0 Pe), EC 3.6.3.1
   H2O [cytosol] + ATP [cytosol] + 1-Heptadecanoylglycerophosphoethanolamine (C17:0 Pe) [cytosol] => H+ [cytosol] + ADP [cytosol] + Orthophosphate [cytosol] + 1-Heptadecanoylglycerophosphoethanolamine (C17:0 Pe) [extracellular space]
   Genes: ATP11A or ATP11C
   Evidence: PMID 25947375

2753. Transport of 1-Heptadecanoylglycerophosphoethanolamine (C17:0 Pe), Vescicular, EC 3.6.3.44, 3.6.3.1
   1-Heptadecanoylglycerophosphoethanolamine (C17:0 Pe) [extracellular space] => 1-Heptadecanoylglycerophosphoethanolamine (C17:0 Pe) [cytosol]
   Evidence: PMID 10856719
   Note: vescicular transport of phospholipids into the cell

2754. 1-Eicosatrienoylglycerophosphoethanolamine (Delta 11, 14, 17), Lpe (20:3), EC 3.6.3.1
   H2O [cytosol] + ATP [cytosol] + 1-Eicosatrienoylglycerophosphoethanolamine (Delta 11, 14, 17), Lpe (20:3) [cytosol] => H+ [cytosol] + ADP [cytosol] + Orthophosphate [cytosol] + 1-Eicosatrienoylglycerophosphoethanolamine (Delta 11, 14, 17), Lpe (20:3) [extracellular space]
   Genes: ATP11A or ATP11C
   Evidence: PMID 25947375

2755. 1-Eicosatrienoylglycerophosphoethanolamine (Delta 11, 14, 17), Lpe (20:3), Vescicular, EC 3.6.3.44, 3.6.3.1
   1-Eicosatrienoylglycerophosphoethanolamine (Delta 11, 14, 17), Lpe (20:3) [extracellular space] => 1-Eicosatrienoylglycerophosphoethanolamine (Delta 11, 14, 17), Lpe (20:3) [cytosol]
   Evidence: PMID 10856719
   Note: vescicular transport of phospholipids into the cell

2756. Transport of 1-Docosahexenoylglyceroethanolamine (Delta 4, 7, 10, 13, 16, 19), Lpe (22:6), EC 3.6.3.1
   H2O [cytosol] + ATP [cytosol] + 1-Docosahexenoylglyceroethanolamine (Delta 4, 7, 10, 13, 16, 19), Lpe (22:6) [cytosol] => H+ [cytosol] + ADP [cytosol] + Orthophosphate [cytosol] + 1-Docosahexenoylglyceroethanolamine (Delta 4, 7, 10, 13, 16, 19), Lpe (22:6) [extracellular space]
   Genes: ATP11A or ATP11C
   Evidence: PMID 25947375

2757. Transport of 1-Docosahexenoylglyceroethanolamine (Delta 4, 7, 10, 13, 16, 19), Lpe (22:6), Vescicular, EC 3.6.3.44, 3.6.3.1
   1-Docosahexenoylglyceroethanolamine (Delta 4, 7, 10, 13, 16, 19), Lpe (22:6) [extracellular space] => 1-Docosahexenoylglyceroethanolamine (Delta 4, 7, 10, 13, 16, 19), Lpe (22:6) [cytosol]
   Evidence: PMID 10856719
   Note: vescicular transport of phospholipids into the cell

2758. Transport of 2-Linoleoylglycerophosphoethanolamine, EC 3.6.3.1
   H2O [cytosol] + ATP [cytosol] + 2-Linoleoylglycerophosphoethanolamine [cytosol] => H+ [cytosol] + ADP [cytosol] + Orthophosphate [cytosol] + 2-Linoleoylglycerophosphoethanolamine [extracellular space]
   Genes: ATP11A or ATP11C
   Evidence: PMID 25947375

2759. Transport of 2-Linoleoylglycerophosphoethanolamine, Vescicular, EC 3.6.3.44, 3.6.3.1
   2-Linoleoylglycerophosphoethanolamine [extracellular space] => 2-Linoleoylglycerophosphoethanolamine [cytosol]
   Evidence: PMID 10856719
   Note: vescicular transport of phospholipids into the cell

2760. Transport of 1-Arachidonoyl-Sn-Glycero-3-Phosphoethanolamine, EC 3.6.3.1
   H2O [cytosol] + ATP [cytosol] + 1-Arachidonoyl-Sn-Glycero-3-Phosphoethanolamine [cytosol] => H+ [cytosol] + ADP [cytosol] + Orthophosphate [cytosol] + 1-Arachidonoyl-Sn-Glycero-3-Phosphoethanolamine [extracellular space]
   Genes: ATP11A or ATP11C
   Evidence: PMID 25947375

2761. Transport of 1-Arachidonoyl-Sn-Glycero-3-Phosphoethanolamine, Vescicular, EC 3.6.3.44, 3.6.3.1
   1-Arachidonoyl-Sn-Glycero-3-Phosphoethanolamine [extracellular space] => 1-Arachidonoyl-Sn-Glycero-3-Phosphoethanolamine [cytosol]
   Evidence: PMID 10856719
   Note: vescicular transport of phospholipids into the cell

2762. Transport of 1-Dihomo-Linolenoylglycerophosphoethanolamine (20:3, Delta 8, 11, 14), EC 3.6.3.1
   H2O [cytosol] + ATP [cytosol] + 1-Dihomo-Linolenoylglycerophosphoethanolamine (20:3, Delta 8, 11, 14) [cytosol] => H+ [cytosol] + ADP [cytosol] + Orthophosphate [cytosol] + 1-Dihomo-Linolenoylglycerophosphoethanolamine (20:3, Delta 8, 11, 14) [extracellular space]
   Genes: ATP11A or ATP11C
   Evidence: PMID 25947375